A drug

[Properties]
Formula: C14H14N6O2
Exact mass: 298.1178
Mol weight: 298.30

[Efficacy]
Anti-inflammatory, Melanocortin receptor biased agonist

[Targets]
MC1R
MC3R

[Pathways of the targets]
Neuroactive ligand-receptor interaction (hsa04080)
Hormone signaling (hsa04081)

This drug is Resomelagon (USAN/INN).
KEGG drug D13177

[Classification]
Target-based classification of drugs > G Protein-coupled receptors > Rhodopsin family > Melanocortin > MC1R
Target-based classification of drugs > G Protein-coupled receptors > Rhodopsin family > Melanocortin > MC3R

[Comment]
Treatment of rheumatoid arthritis
Chemical structure group: DG03362

[Cross-references]
CAS: 1809420-71-0
PubChem: 519518027
